MNXR145887: Phenylacetic acid transport via porin

Reaction: phenyl acetate [side 1] = phenyl acetate [side 2]
Mass and charge balanced. Transport between compartments.
Compounds:
- phenyl acetate (MNXM737266; chebi:8082), C8H8O2, charge 0, SMILES CC(=O)OC1=CC=CC=C1

The same reaction in each source database:
- ModelSEED rxn11336 (Phenylacetic acid transport via porin; rll_554): PACT [inside] = PACT [outside]
- ModelSEED rxn12774 (Phenylacetic acid transport via outer membrane porin; PACt1; Phenylacetic acid transport via porin): PACT [inside] = PACT [outside]
